MNXR202324: reaction in the MetaNetX namespace

Reaction: (12R,13S)-epoxy-(10R)-hydroperoxy-(8E)-octadecenoate (MNXM1378801) = O2 (MNXM735438) + (12R,13S)-epoxy-(9Z)-octadecenoate (MNXM91839)
Mass and charge balanced.
Compounds:
- (12R,13S)-epoxy-(10R)-hydroperoxy-(8E)-octadecenoate (MNXM1378801; chebi:194417), C18H31O5, charge -1, SMILES CCCCC[C@@H]1O[C@@H]1C[C@H](/C=C/CCCCCCC(=O)[O-])OO
- O2 (MNXM735438; chebi:15379), O2, charge 0, SMILES O=O
- (12R,13S)-epoxy-(9Z)-octadecenoate (MNXM91839; chebi:194416), C18H31O3, charge -1, SMILES CCCCC[C@@H]1O[C@@H]1C/C=C\CCCCCCCC(=O)[O-]

The same reaction in each source database:
- Rhea 75683: (12R,13S)-epoxy-(9Z)-octadecenoate + O2 = (12R,13S)-epoxy-(10R)-hydroperoxy-(8E)-octadecenoate
